MNXR119360: reaction in the MetaNetX namespace

Reaction: ent-cassa-12,15-diene-2beta,3beta-diol-11-one + an oxidized flavin + H2O = ent-3beta-hydroxy-cassa-12,15-diene-11-one + a reduced flavin + O2
Not balanced or not checked.
Compounds:
- ent-cassa-12,15-diene-2beta,3beta-diol-11-one (MNXM116118; metacycM:CPD-16676), C20H30O3, charge 0, SMILES C=CC1=CC(=O)[C@@H]2C(CC[C@@H]3C(C)(C)[C@H](O)[C@H](O)C[C@@]23C)[C@@H]1C
- an oxidized flavin (MNXM729100; chebi:60531), C12H8N4O2*, charge -1, SMILES [*]N1C2=CC(C)=C(C)C=C2N=C2C(=O)[N-]C(=O)N=C21
- H2O (WATER; mnx:WATER), H2O, charge 0, SMILES [H]O[H]
- ent-3beta-hydroxy-cassa-12,15-diene-11-one (MNXM116119; metacycM:CPD-16675), C20H30O2, charge 0, SMILES C=CC1=CC(=O)[C@@H]2C(CC[C@@H]3C(C)(C)[C@H](O)CC[C@@]23C)[C@@H]1C
- a reduced flavin (MNXM728238; chebi:62787), C12H11N4O2*, charge 0, SMILES [*]N1C2=CC(C)=C(C)C=C2NC2=C1NC(=O)NC2=O
- O2 (MNXM735438; chebi:15379), O2, charge 0, SMILES O=O
EC numbers: 1.14.14

The same reaction in each source database:
- MetaCyc RXN-15433: ent-3beta-hydroxy-cassa-12,15-diene-11-one + a reduced [NADPH-hemoprotein reductase] + dioxygen => ent-cassa-12,15-diene-2beta,3beta-diol-11-one + an oxidized [NADPH-hemoprotein reductase] + H2O
